Reaction: H2O + N-Acetyl-O-acetyl-L-tyrosine methyl ester <-> Methanol + N-Acetyl-O-acetyl-L-tyrosine (SABIO-RK)
MetaNetX Reaction: MNXR132252

Bacillus amyloliquefaciens: subtilisin (EC 3.4.21.62).
  - N-Acetyl-O-acetyl-L-tyrosine methyl ester + H2O => N-Acetyl-O-acetyl-L-tyrosine + Methanol; rate law Michaelis-Menten; pH 7.8, 25 °C; Km(N-Acetyl-O-acetyl-L-tyrosine methyl ester) 0.00131 ± 4e-05 M, kcat 22.7 ± 0.3 s^-1, kcat/Km(N-Acetyl-O-acetyl-L-tyrosine methyl ester) 1.7e+04 ± 600 M^-1 s^-1
Bacillus amyloliquefaciens: subtilisin (EC 3.4.21.62), apr (P00782). Source: Kinetic specificities of BPN' and Carlsberg subtilisins. Mapping the aromatic binding site (PMID 102640).
  - N-Acetyl-O-acetyl-L-tyrosine methyl ester + H2O => N-Acetyl-O-acetyl-L-tyrosine + Methanol; rate law Michaelis-Menten; pH 6.5, 25 °C; kcat/Km(N-Acetyl-O-acetyl-L-tyrosine methyl ester) 3000 ± 400 M^-1 s^-1, kcat 2.5 ± 0.1 s^-1, Km(N-Acetyl-O-acetyl-L-tyrosine methyl ester) 0.0008 ± 0.0001 M
Bacillus licheniformis: subtilisin (EC 3.4.21.62).
  - N-Acetyl-O-acetyl-L-tyrosine methyl ester + H2O => N-Acetyl-O-acetyl-L-tyrosine + Methanol; rate law Michaelis-Menten; pH 7.8, 25 °C; kcat/Km(N-Acetyl-O-acetyl-L-tyrosine methyl ester) 7.6e+04 ± 9900 M^-1 s^-1, kcat 721 ± 72 s^-1, Km(N-Acetyl-O-acetyl-L-tyrosine methyl ester) 0.0095 ± 0.0012 M
  - N-Acetyl-O-acetyl-L-tyrosine methyl ester + H2O => N-Acetyl-O-acetyl-L-tyrosine + Methanol; rate law Michaelis-Menten; pH 6.5, 25 °C; kcat 59 ± 5 s^-1, Km(N-Acetyl-O-acetyl-L-tyrosine methyl ester) 0.0062 ± 0.0007 M, kcat/Km(N-Acetyl-O-acetyl-L-tyrosine methyl ester) 9500 ± 1300 M^-1 s^-1